Regulon: GlnR regulon
Organism: Lactobacillus casei ATCC 334
Source: RegPrecise 3
Regulator type: Transcription factor
Regulation mode: repressor
Size: 6 genes in 4 operons
Method: comparative genomics reconstruction; positions are relative to the first gene's start codon
Biological process: Nitrogen assimilation
Effector: Phosphorylated NtrB, signal histidine kinase
Regulator family: MerR
Regulator locus tag: LSEI_1653
Regulog: GlnR - Lactobacillaceae

Regulated operons:
Operon ansB
  Site: TTGTCAGACTACCTAACAA at -90 (score 4.9)
  ansB (LSEI_2863): Aspartate ammonia-lyase (EC 4.3.1.1)
Operon glnP-glnQ
  Site: ATGTCAATTAATCTAACAT at -172 (score 5.3)
  glnP (LSEI_2849): Glutamine ABC transporter, permease and substrate-binding protein
  glnQ (LSEI_2848): Glutamine ABC transporter, ATP-binding protein
Operon nrgA
  Site: ATGTCACATAAGCTAACGC at -173 (score 4.7)
  nrgA (LSEI_0653): Ammonium transporter
Operon glnR-glnA
  Site: ATGTCAGAAAAGCTTACAT at -79 (score 6)
  glnR (LSEI_1653): Nitrogen metabolism transcriptional regulator, MerR family
  glnA (LSEI_1652): Glutamine synthetase type I (EC 6.3.1.2)
